Dahuang Zhechong pill
Rattus norvegicus, Comparative Toxicogenomics Database, MeSH C521634

Dahuang Zhechong pill results in decreased expression of mRNA:
- Serpine1, Timp1 (PMID 18471418)

Dahuang Zhechong pill results in decreased expression of protein:
- Tgfb1 (PMID 14626192)

Interactions in context:
- Dahuang Zhechong pill inhibits the reaction [Diethylnitrosamine results in increased expression of AFP protein] (PMID 36731809)
- Dahuang Zhechong pill inhibits the reaction [Diethylnitrosamine results in increased expression of CALD1 protein] (PMID 36731809)
- Dahuang Zhechong pill inhibits the reaction [Diethylnitrosamine results in increased expression of EDN1 protein] (PMID 36731809)
- Dahuang Zhechong pill inhibits the reaction [Diethylnitrosamine results in increased expression of ITGA4 protein] (PMID 36731809)
- Dahuang Zhechong pill inhibits the reaction [Diethylnitrosamine results in increased expression of ITGA6 protein] (PMID 36731809)
- Dahuang Zhechong pill inhibits the reaction [Diethylnitrosamine results in increased expression of MDK protein] (PMID 36731809)
- Dahuang Zhechong pill inhibits the reaction [Diethylnitrosamine results in increased phosphorylation of NOS3 protein] (PMID 36731809)
- Dahuang Zhechong pill inhibits the reaction [Diethylnitrosamine results in increased expression of VEGFA protein] (PMID 36731809)

Effects on cell and tissue processes:
- Dahuang Zhechong pill inhibits the reaction [Diethylnitrosamine results in increased collagen fibril organization], in Liver (PMID 36731809)
- Dahuang Zhechong pill inhibits the reaction [Diethylnitrosamine results in increased DNA modification], in Liver (PMID 36731809)
- Dahuang Zhechong pill inhibits the reaction [Diethylnitrosamine affects glomerular endothelium fenestra], in Liver (PMID 36731809)
- Dahuang Zhechong pill inhibits the reaction [Diethylnitrosamine results in increased necrotic cell death], in Hepatocytes (PMID 36731809)
